Organism: Mycobacterium tuberculosis (strain ATCC 25618 / H37Rv)

Sub-pathway: L-cystathionine from O-succinyl-L-homoserine
Step 1 of 1: Cystathionine gamma-synthase, gene metB (Rv1079), UniProt P9WGB7, EC 2.5.1.48
  O-succinyl-L-homoserine + L-cysteine = L,L-cystathionine + succinate + H(+) [RHEA:20397]
  Cofactors: pyridoxal 5'-phosphate
  Location: Cytoplasm

Sub-pathway: L-homocysteine from L-cystathionine
Step 1 of 1: Putative cystathionine beta-lyase, gene Rv2294, UniProt P9WQ83, EC 4.4.1.13
  L,L-cystathionine + H2O = L-homocysteine + pyruvate + NH4(+) [RHEA:13965]
  an S-substituted L-cysteine + H2O = a thiol + pyruvate + NH4(+) [RHEA:18121]
  Cofactors: pyridoxal 5'-phosphate

Sub-pathway: L-homocysteine from O-succinyl-L-homoserine
Step 1 of 1: O-succinylhomoserine sulfhydrylase, gene metZ (Rv0391), UniProt P9WGB5, EC 2.5.1.-
  O-succinyl-L-homoserine + hydrogen sulfide = L-homocysteine + succinate [RHEA:27826]
  Cofactors: pyridoxal 5'-phosphate
  Function: Catalyzes the formation of L-homocysteine from O-succinyl-L-homoserine (OSHS) and hydrogen sulfide.
  Evidence for the pathway: by sequence model

Sub-pathway: L-homoserine from L-aspartate
Step 1 of 3: Aspartokinase, gene ask (Rv3709c), UniProt P9WPX3, EC 2.7.2.4
  L-aspartate + ATP = 4-phospho-L-aspartate + ADP [RHEA:23776]
  Regulation: Feedback inhibition by threonine.
Step 2 of 3: Aspartate-semialdehyde dehydrogenase, gene asd (Rv3708c), UniProt P9WNX5, EC 1.2.1.11
  L-aspartate 4-semialdehyde + phosphate + NADP(+) = 4-phospho-L-aspartate + NADPH + H(+) [RHEA:24284] PMID:15752328, PMID:18323599
  Function: Catalyzes the NADPH-dependent formation of L-aspartate-semialdehyde (L-ASA) by the reductive dephosphorylation of L-aspartyl-4-phosphate (PubMed:15752328). Is essential for the growth and pathogenicity of M.tuberculosis, and for the generation of the bacterial cell wall (PubMed:26437401).
Step 3 of 3: Homoserine dehydrogenase, gene hom (Rv1294), UniProt P9WPX1, EC 1.1.1.3
  L-aspartate 4-semialdehyde + NADPH + H(+) => L-homoserine + NADP(+) [RHEA:15761]
  L-aspartate 4-semialdehyde + NADH + H(+) => L-homoserine + NAD(+) [RHEA:15757]
  Cofactors: a metal cation
  Evidence for the pathway: by similarity

Sub-pathway: L-methionine from L-homocysteine (MetE route)
Step 1 of 1: 5-methyltetrahydropteroyltriglutamate--homocysteine methyltransferase, gene metE (Rv1133c), UniProt P9WK07, EC 2.1.1.14
  5-methyltetrahydropteroyltri-L-glutamate + L-homocysteine = tetrahydropteroyltri-L-glutamate + L-methionine [RHEA:21196]
  Cofactors: Zn(2+)
  Evidence for the pathway: by sequence model

Sub-pathway: L-methionine from L-homocysteine (MetH route)
Step 1 of 1: Methionine synthase, gene metH (Rv2124c), UniProt O33259, EC 2.1.1.13
  (6S)-5-methyl-5,6,7,8-tetrahydrofolate + L-homocysteine = (6S)-5,6,7,8-tetrahydrofolate + L-methionine [RHEA:11172]
  Cofactors: methylcob(III)alamin, Zn(2+)

Sub-pathway: O-acetyl-L-homoserine from L-homoserine
Step 1 of 1: Homoserine O-acetyltransferase, gene metXA (Rv3341), UniProt P9WJY9, EC 2.3.1.31
  L-homoserine + acetyl-CoA = O-acetyl-L-homoserine + CoA [RHEA:13701]
  Location: Cytoplasm
  Function: Transfers an acetyl group from acetyl-CoA to L-homoserine, forming acetyl-L-homoserine.
  Evidence for the pathway: by sequence model

Pathway: L-methionine biosynthesis via de novo pathway (amino-acid biosynthesis) in Mycobacterium tuberculosis (strain ATCC 25618 / H37Rv).
